(5R)-carbapenem carboxylate biosynthesis

Source: MetaCyc pathway diagram

Identifier: PWY-5737

Processes:
1. pro + an electron-transfer quinone [plasma membrane] => an electron-transfer quinol [plasma membrane] + H+ + (S)-1-pyrroline-5-carboxylate
   catalysed by: mitochondrial proline dehydrogenase 1 [mitochondrial inner membrane]; AT5G38710 [mitochondrion]; At3g30775 [mitochondrion]; Put1
2. malonyl-CoA + H+ + (S)-1-pyrroline-5-carboxylate + H2O => CO2 + (2S,5S)-5-carboxymethyl proline + coenzyme A
   catalysed by: CarB
3. ATP + (2S,5S)-5-carboxymethyl proline => AMP + (3S,5S)-carbapenam-3-carboxylate + H+ + diphosphate
   catalysed by: CarA (needs or is activated by ATP, Mg2+) (inhibited by pro, AMP, (3S,5S)-carbapenam-3-carboxylate, diphosphate)
4. (3S,5S)-carbapenam-3-carboxylate => (3S,5R)-carbapenam
   catalysed by: CarC
5. (3S,5R)-carbapenam + A => (5R)-carbapen-2-em-3-carboxylate + A(H2)
6. O2 + (3S,5S)-carbapenam-3-carboxylate + 2-oxoglutarate => (5R)-carbapen-2-em-3-carboxylate + CO2 + succinate + H2O
   catalysed by: CarC
